Amiodarone
Rattus norvegicus, Comparative Toxicogenomics Database, MeSH D000638

Amiodarone affects the expression of mRNA:
- Abcb1a, Abcc6, Abcg5, Abhd1, Abhd14b, Abhd17a, Acaca, Acadl, Aco1, Aco2, Acot12, Acot4, Adam15, Add1, Adh4, Adtrp, Afm, Agt, Agtr1a, Akr1a1, Akr7a2, Akr7a3, Aldh1a7, Aldh2, Alkbh7, Ap2m1, Apcs, Apoh, Apool, Arg1, Arl6ip1, Asgr2, Atf5, Atp5f1e, Atp6ap2, Atp6v1a, Atp6v1f, Baat, Bcl6b, Bltp3b, Bmf, Bnip3, Btf3, C1qbp, C1s, C2cd2, C4bpa, C7, C8b, Ca2, Cadps2, Caprin1, Ca3, Casp3, Cbr1, Cdo1, Cept1, Cfi, Chp1, Cisd1, Clcn4, Clpp, Clptm1l, Cmbl, Cmpk1, Copg1, Cops4, Coq3, Cox4i1, Cpn1, Cpq, Csnk2b, Csrp1, Ctnna1, Cyp2b2, Cyp2b3, Cyp2d3, Cyp2d4, Cyp2f4, Cyp2j4, Cyp2t1, Cyp3a9, Cyp4a8, Cyp4f6, Dbi, Dcaf11, Dcxr, Decr1, Dexi, Dgat1, Dhcr24, Dhrs4, Dhrs7b, Dhx16, Dmac2l, Dnajc3, Dpp4, Dpyd, Ears2, Echs1, Eci1, Eci2, Eef1g, Ehhadh, Eif4a2, Eif4ebp1, Eif4h, Enc1, Eno1, Enpep, Enpp1, Epcam, Esd, Etfb, Faah, Fads2, Fbp1, Fdft1, Fdps, Fdx2, Fmo1, Gamt, Gapdh, Gbe1, Gchfr, Ggh, Gjb1, Gpld1, Gpx1, Gpx4, Grina, Grpel1, Gstt1, Gtf2h5, Gulo, Gzma, H3f3b, Hao2, Hba-a2, Hbb-b1, Hdc, Hgd, Hmgn1, Hprt1, Hps5, Hsd17b4, Hsdl2, Htra1, Igf1, Igfals (PMID 19483382)
- Igfbp2, Impa1, Inhbe, Isyna1, Itih4, Jak1, Kdelr2, Kdr, Krt8, Lcat, Lcmt1, Lipc, Lrp3, Man2b1, Map2k2, Masp2, Me1, Mmut, Mro, Mrpl2, Mrpl9, Myadm, Mycbp2, Myo1d, Naa38, Nap1l1, Nat8, Ndrg2, Ndufs5, Ndufv3, Neu2, Nfx1, Nipal2, Nit1, Nme2, Nr1i3, Nr3c1, Obp3, Ogdh, Olr59, Ostc, Otc, Pabpc4, Paics, Pccb, Pcsk6, Pctp, Pc, Pdcl3, Pdia3, Pdia6, Pex19, Pgam1, Pgrmc1, Phyh, Pigp, Pklr, Plbd1, Plg, Pls3, Pon2, Ppdpf, Prdx2, Prdx6, Proc, Prpsap1, Psma6, Psmb1, Psmb3, Psmc1, Psmc3, Psmc5, Psmd1, Psmd4, Ptms, Ptprf, Pttg1ip, Pygl, Pzp2, Rab5if, Rida, Rnase4, Rnf103, Rnps1, Rpl11, Rpl13, Rpl15, Rpl17, Rpl23, Rpl3, Rpl32, Rpl4, Rpn2, Rps14, Rps18, Rps19, Rps20, Rps3a, Rps6, Rps8, Rras2, S1pr1, Sbspon, Sdc2, Sdhc, Sdhd, Serinc3, Serpina1, Serpina10, Serpina4, Serpinf2, Sfxn1, Shmt2, Slc22a1, Slc23a1, Slc25a13, Slc25a3, Slc27a2, Slc39a8, Slc46a1, Slc66a2, Slco1a1, Sppl2a, Srm, Srprb, Ssx2ip, St3gal6, St6gal1, Suclg1, Surf4, Synj2bp, Tgfbi, Thnsl2, Timm21, Tkfc, Tmbim1, Tmbim6, Tmco1, Tmed2, Tmed7, Tmem123, Tmem97, Txn1, Txnl1, Ube2n, Ufd1, Uqcr11, Vnn1, Wdr26, Ywhag (PMID 19483382)
- Zdhhc23, Zwint (PMID 19483382)
- Aadat, ABCB1, Aldh1a1, ALDH1A4, Apoa4, Bhmt, Cdkn2c, Ces2, Cmtm6, Cpped1, Crem, Cyp2a1, Cyp2b15, Cyp3a23-3a1, Cyp4f1, Dcaf8, Eif4b, Ephx1, Erp29, Gckr, Gls2, Got2, Grb14, Hal, Hmgb2, Il33, Lox, Macroh2a1, Manba, Mlx, Mrps18b, Msmo1, Nrep, Oaf, Pc, Pecr, Por, Rbl2, RT1-S3, Sh3gl3, Slc6a6, Slco1a4, St13, Stbd1, Stmn1, Sult2a6, Tex261, Timm10b, Uba52, Ugt1a1, Ugt2a1, Ugt2b1 (PMID 18355885)
- Bdnf, Cort, Hmox1 (PMID 31324950)
- Mbp (PMID 25659768)

Amiodarone results in increased expression of mRNA:
- Cyp7a1, Dhcr7, Ebp, Fasn, Fdft1, Fdps, Gnpat, Hmgcs1, Kcnh2, Lcat, Lpgat1, Msmo1, Mvd, Nr4a1, Nsdhl, Pcyt1a, Pgs1, Pmvk, Sc5d, Tbxas1, Tm7sf2 (PMID 22291062)
- Acacb, Asah1, Cyp1a1, CYP3A4, Fads1, G6pd, Gpam, Hmox1, Lss, Ppara, Scd (PMID 19224547)
- Acat2, Acly, Acot1, Acsl3, Acss2, Cyp2a1, Cyp3a23-3a1 (PMID 32084307)
- Acer2, Cebpb, Fcgr2b, Gal, Il1b, Pla2g2a, Pla2g7 (PMID 25580480)
- Aldh6a1, Atp5f1b, Gsn, Ivns1abp, Nnt, Oxct1, Thrsp (PMID 17991464)
- Abcc2, Abcg5 (PMID 27765674)
- Ccn2, Col1a1 (PMID 32909452)
- Cga, Tshb (PMID 3427795)
- mt-Co3, Cyp4a1 (PMID 12883083)
- Jun, Tgfb1 (PMID 11597910)
- Myh7, Nppa (PMID 17535870)
- Tg, Tpo (PMID 27197836)
- Agt (PMID 17214612)
- Bcl3 (PMID 22015988)
- Casp3 (PMID 19815060)
- Gfap (PMID 22954530)
- Tnf (PMID 26781185)

Amiodarone results in decreased expression of mRNA:
- Apoe, Bag3, Chaf1a, Crtc1, Ecpas, Foxa3, Fut4, Gata2, Gnl1, Hes6, Keap1, Mfsd1, Mir16-2, Napsa, Psca, Sccpdh, Slc44a4, Tjp3, Tlcd1, Vwa1, Xpo7 (PMID 17991464)
- Abcb11, Abcb4, Abcc3, Abcc4, Slc10a1, Slco1a1 (PMID 27765674)
- Cpt1a, Cpt2, Cyp2c11, Ppara, Slc22a5, Slc25a20 (PMID 32084307)
- Myc, Scd, Srebf1 (PMID 17202758)
- Atp1a2, Atp1b2 (PMID 8071999)
- Atp2a2, Myh6 (PMID 17535870)
- Cyp7a1, Pcna (PMID 19224547)
- Hcn2, Hcn4 (PMID 17711693)
- Pla2g4a, Pld1 (PMID 22291062)
- Kcna5 (PMID 8973384)
- Ldlr (PMID 8137927)
- Nefh (PMID 25659768)
- Prl (PMID 3427795)
- Rgn (PMID 12883083)

Amiodarone results in increased expression of protein:
- Ak4, Bckdha, Ca3, Glud1, Hspd1, Me1 (PMID 16538043)
- Fgf7, Scgb1a1 (PMID 32909452)
- Il6, Tnf (PMID 34590760)
- Jun, Tgfb1 (PMID 11597910)
- Agt (PMID 17214612)
- Gpt (PMID 22291062)
- Slc8a1 (PMID 12479229)
- Tshb (PMID 12538616)

Amiodarone results in decreased expression of protein:
- Bcl2, Birc5, Cflar, Plcg1 (PMID 21224497)
- Atp1a1, Atp1b1 (PMID 8071999)
- Ndrg2, Tf (PMID 16538043)
- Atp1a2 (PMID 12479229)
- Chat (PMID 25659768)
- Ifng (PMID 34590760)
- Ldlr (PMID 12538616)

Amiodarone results in increased phosphorylation of protein:
- Jun, Mapk1, Mapk3, Mapk14 (PMID 34590760)

Amiodarone results in increased activity of protein:
- Casp3 (PMID 12747577)
- Thra (PMID 22015988)

Amiodarone results in decreased activity of protein:
- Dio1 (PMID 12538616)
- Slc8a3 (PMID 15288574)

Amiodarone results in decreased expression of mRNA alternative form:
- Thra, Thrb (PMID 17535870)

Amiodarone results in decreased expression of protein modified form:
- Casp3 (PMID 21224497)

Amiodarone results in increased expression of protein modified form:
- Casp8 (PMID 21224497)

Amiodarone results in increased expression of mRNA alternative form:
- Thra (PMID 17535870)

Interactions in context:
- Amiodarone inhibits the reaction [Triiodothyronine results in decreased expression of ADRB3 protein] (PMID 10217540)
- Amiodarone inhibits the reaction [Indomethacin results in increased activity of CAT protein] (PMID 18087811)
- Amiodarone promotes the reaction [beta-Naphthoflavone results in increased expression of CYP1A1 mRNA] (PMID 20362646)
- Amiodarone inhibits the reaction [Triiodothyronine results in increased expression of GH1 mRNA] (PMID 2910914)
- [Losartan co-treated with Vitamin D] inhibits the reaction [Amiodarone results in decreased expression of IFNG protein] (PMID 34590760)
- Losartan inhibits the reaction [Amiodarone results in decreased expression of IFNG protein] (PMID 34590760)
- Prednisolone inhibits the reaction [Amiodarone results in decreased expression of IFNG protein] (PMID 34590760)
- Vitamin D inhibits the reaction [Amiodarone results in decreased expression of IFNG protein] (PMID 34590760)
- Losartan inhibits the reaction [Amiodarone results in increased expression of IL4 protein] (PMID 34590760)
- Prednisolone inhibits the reaction [Amiodarone results in increased expression of IL4 protein] (PMID 34590760)
- [Vitamin D co-treated with Losartan] inhibits the reaction [Amiodarone results in increased expression of IL4 protein] (PMID 34590760)
- Vitamin D inhibits the reaction [Amiodarone results in increased expression of IL4 protein] (PMID 34590760)
- [Losartan co-treated with Vitamin D] inhibits the reaction [Amiodarone results in increased expression of IL6 protein] (PMID 34590760)
- Losartan inhibits the reaction [Amiodarone results in increased expression of IL6 protein] (PMID 34590760)
- Prednisolone inhibits the reaction [Amiodarone results in increased expression of IL6 protein] (PMID 34590760)
- Vitamin D inhibits the reaction [Amiodarone results in increased expression of IL6 protein] (PMID 34590760)
- [Losartan co-treated with Vitamin D] inhibits the reaction [Amiodarone results in increased phosphorylation of JUN protein] (PMID 34590760)
- Losartan inhibits the reaction [Amiodarone results in increased phosphorylation of JUN protein] (PMID 34590760)
- Prednisolone inhibits the reaction [Amiodarone results in increased phosphorylation of JUN protein] (PMID 34590760)
- Vitamin D inhibits the reaction [Amiodarone results in increased phosphorylation of JUN protein] (PMID 34590760)
- Triiodothyronine inhibits the reaction [Amiodarone results in decreased expression of LDLR protein] (PMID 9071962)
- [Losartan co-treated with Vitamin D] inhibits the reaction [Amiodarone results in increased phosphorylation of MAPK1 protein] (PMID 34590760)
- Losartan inhibits the reaction [Amiodarone results in increased phosphorylation of MAPK1 protein] (PMID 34590760)
- Prednisolone inhibits the reaction [Amiodarone results in increased phosphorylation of MAPK1 protein] (PMID 34590760)
- Vitamin D inhibits the reaction [Amiodarone results in increased phosphorylation of MAPK1 protein] (PMID 34590760)
- [Losartan co-treated with Vitamin D] inhibits the reaction [Amiodarone results in increased phosphorylation of MAPK14 protein] (PMID 34590760)
- Losartan inhibits the reaction [Amiodarone results in increased phosphorylation of MAPK14 protein] (PMID 34590760)
- Prednisolone inhibits the reaction [Amiodarone results in increased phosphorylation of MAPK14 protein] (PMID 34590760)
- Vitamin D inhibits the reaction [Amiodarone results in increased phosphorylation of MAPK14 protein] (PMID 34590760)
- [Losartan co-treated with Vitamin D] inhibits the reaction [Amiodarone results in increased phosphorylation of MAPK3 protein] (PMID 34590760)
- Losartan inhibits the reaction [Amiodarone results in increased phosphorylation of MAPK3 protein] (PMID 34590760)
- Prednisolone inhibits the reaction [Amiodarone results in increased phosphorylation of MAPK3 protein] (PMID 34590760)
- Vitamin D inhibits the reaction [Amiodarone results in increased phosphorylation of MAPK3 protein] (PMID 34590760)
- Amiodarone promotes the reaction [Indomethacin results in increased activity of MPO protein] (PMID 18087811)
- [Losartan co-treated with Vitamin D] inhibits the reaction [Amiodarone results in increased expression of TGFB1 protein] (PMID 34590760)
- Losartan inhibits the reaction [Amiodarone results in increased expression of TGFB1 protein] (PMID 34590760)
- Vitamin D inhibits the reaction [Amiodarone results in increased expression of TGFB1 protein] (PMID 34590760)
- [Isoproterenol co-treated with Amiodarone] results in increased expression of THRA mRNA alternative form (PMID 7598731)
- Amiodarone inhibits the reaction [Isoproterenol results in increased expression of THRB mRNA alternative form] (PMID 7598731)
- [Isoproterenol co-treated with Amiodarone] results in increased expression of THRB mRNA alternative form (PMID 7598731)
- Triiodothyronine inhibits the reaction [Amiodarone results in increased expression of THRSP mRNA] (PMID 2721112)
- [Losartan co-treated with Vitamin D] inhibits the reaction [Amiodarone results in increased expression of TNF protein] (PMID 34590760)
- Losartan inhibits the reaction [Amiodarone results in increased expression of TNF protein] (PMID 34590760)
- Olmesartan Medoxomil inhibits the reaction [Amiodarone results in increased expression of TNF mRNA] (PMID 26781185)
- Prednisolone inhibits the reaction [Amiodarone results in increased expression of TNF protein] (PMID 34590760)
- TNF protein affects the susceptibility to [Amiodarone co-treated with Lipopolysaccharides] (PMID 21984482)
- Vitamin D inhibits the reaction [Amiodarone results in increased expression of TNF protein] (PMID 34590760)

Effects on cell and tissue processes:
- Amiodarone affects acetate metabolic process, in Liver (PMID 32084307)
- [Amiodarone affects acetate metabolic process] which results in decreased abundance of Acetates, in Liver (PMID 32084307)
- Amiodarone affects acetoacetic acid metabolic process, in Serum (PMID 32084307)
- [Amiodarone affects acetoacetic acid metabolic process] which results in increased abundance of acetoacetic acid, in Serum (PMID 32084307)
- Amiodarone affects adenosine metabolic process, in Liver (PMID 32084307)
- [Amiodarone affects adenosine metabolic process] which results in increased abundance of Adenosine, in Liver (PMID 32084307)
- Amiodarone results in decreased aerobic respiration, in Liver, Hepatocytes, Cells, Cultured (PMID 32738331)
- Amiodarone affects amino-acid betaine metabolic process, in Liver (PMID 32084307)
- Amiodarone affects amino-acid betaine metabolic process, in Serum (PMID 32084307)
- [Amiodarone affects amino-acid betaine metabolic process] which results in decreased abundance of Betaine, in Liver (PMID 32084307)
- [Amiodarone affects amino-acid betaine metabolic process] which results in decreased abundance of Betaine, in Serum (PMID 32084307)
- Amiodarone affects amino acid metabolic process, in Liver (PMID 32084307)
- Amiodarone affects amino acid metabolic process, in Serum (PMID 32084307)
- [Amiodarone affects amino acid metabolic process] which results in decreased abundance of Glutamine, in Liver (PMID 32084307)
- [Amiodarone affects amino acid metabolic process] which results in decreased abundance of Glutamine, in Serum (PMID 32084307)
- [Amiodarone affects amino acid metabolic process] which results in decreased abundance of Kynurenine, in Liver (PMID 32084307)
- [Amiodarone affects amino acid metabolic process] which results in decreased abundance of Lysine, in Liver (PMID 32084307)
- [Amiodarone affects amino acid metabolic process] which results in decreased abundance of Lysine, in Serum (PMID 32084307)
- [Amiodarone affects amino acid metabolic process] which results in decreased abundance of Proline, in Liver (PMID 32084307)
- [Amiodarone affects amino acid metabolic process] which results in decreased abundance of Proline, in Serum (PMID 32084307)
- [Amiodarone affects amino acid metabolic process] which results in decreased abundance of Tryptophan, in Liver (PMID 32084307)
- [Amiodarone affects amino acid metabolic process] which results in decreased abundance of Tyrosine, in Liver (PMID 32084307)
- [Amiodarone affects amino acid metabolic process] which results in decreased abundance of Tyrosine, in Serum (PMID 32084307)
- [Amiodarone affects amino acid metabolic process] which results in decreased abundance of Valine, in Liver (PMID 32084307)
- [Amiodarone affects amino acid metabolic process] which results in decreased abundance of Valine, in Serum (PMID 32084307)
- Amiodarone results in increased apoptotic DNA fragmentation, in Lung (PMID 12747577)
- Amiodarone results in decreased apoptotic process, in Pulmonary Alveoli, Epithelial Cells (PMID 21224497)
- Amiodarone results in increased apoptotic process, in Pulmonary Alveoli, Epithelial Cells (PMID 12747577)
- Angiotensin-Converting Enzyme Inhibitors inhibits the reaction [Amiodarone results in increased apoptotic process], in Pulmonary Alveoli, Epithelial Cells (PMID 12747577)
- Losartan inhibits the reaction [Amiodarone results in increased apoptotic process], in Pulmonary Alveoli, Epithelial Cells (PMID 12747577)
- Amiodarone affects carnitine metabolic process, in Liver (PMID 32084307)
- Amiodarone affects carnitine metabolic process, in Serum (PMID 32084307)
- [Amiodarone affects carnitine metabolic process] which results in decreased abundance of butyrylcarnitine, in Serum (PMID 32084307)
- [Amiodarone affects carnitine metabolic process] which results in decreased abundance of hexanoylcarnitine, in Serum (PMID 32084307)
- [Amiodarone affects carnitine metabolic process] which results in decreased abundance of linoleoylcarnitine, in Serum (PMID 32084307)
- [Amiodarone affects carnitine metabolic process] which results in decreased abundance of myristoylcarnitine, in Serum (PMID 32084307)
- [Amiodarone affects carnitine metabolic process] which results in decreased abundance of propionylcarnitine, in Serum (PMID 32084307)
- [Amiodarone affects carnitine metabolic process] which results in increased abundance of Acetylcarnitine, in Serum (PMID 32084307)
- [Amiodarone affects carnitine metabolic process] which results in increased abundance of Acetylcarnitine, in Liver (PMID 32084307)
- [Amiodarone affects carnitine metabolic process] which results in increased abundance of butyrylcarnitine, in Liver (PMID 32084307)
- [Amiodarone affects carnitine metabolic process] which results in increased abundance of Carnitine, in Liver (PMID 32084307)
- [Amiodarone affects carnitine metabolic process] which results in increased abundance of Carnitine, in Serum (PMID 32084307)
- [Amiodarone affects carnitine metabolic process] which results in increased abundance of hexanoylcarnitine, in Liver (PMID 32084307)
- [Amiodarone affects carnitine metabolic process] which results in increased abundance of linoleoylcarnitine, in Liver (PMID 32084307)
- [Amiodarone affects carnitine metabolic process] which results in increased abundance of myristoylcarnitine, in Liver (PMID 32084307)
- [Amiodarone affects carnitine metabolic process] which results in increased abundance of octanoylcarnitine, in Liver (PMID 32084307)
- [Amiodarone affects carnitine metabolic process] which results in increased abundance of Palmitoylcarnitine, in Liver (PMID 32084307)
- [Amiodarone affects carnitine metabolic process] which results in increased abundance of propionylcarnitine, in Liver (PMID 32084307)
- Amiodarone inhibits the reaction [perfluorooctane sulfonic acid results in increased cell population proliferation], in Pituitary Gland, Cell Line, Tumor (PMID 24819616)
- Amiodarone inhibits the reaction [tetrabromobisphenol A analog results in increased cell population proliferation], in Pituitary Gland, Cell Line, Tumor (PMID 33095664)
- Amiodarone inhibits the reaction [tri-(2-ethylhexyl)trimellitate metabolite results in increased cell population proliferation], in Pituitary Gland, Cell Line, Tumor (PMID 35089383)
- Amiodarone results in increased cell population proliferation, in Bronchi, Epithelial Cells (PMID 32909452)
- Amiodarone promotes the reaction [M8OI compound results in decreased cellular metabolic process], in Pancreas, Cell Line (PMID 36603777)
- Amiodarone results in decreased cellular metabolic process, in Pancreas, Cell Line (PMID 36603777)
- Amiodarone affects cholesterol metabolic process, in Serum (PMID 22291062, 32084307)
- Amiodarone affects cholesterol metabolic process, in Plasma (PMID 27197836)
- [Amiodarone affects cholesterol metabolic process] which results in increased abundance of Cholesterol, in Serum (PMID 22291062, 32084307)
- [Amiodarone affects cholesterol metabolic process] which results in increased abundance of Cholesterol, in Plasma (PMID 27197836)
- [Amiodarone affects cholesterol metabolic process] which results in increased abundance of Cholesterol, HDL, in Plasma (PMID 27197836)
- [Amiodarone affects cholesterol metabolic process] which results in increased abundance of Cholesterol, HDL, in Serum (PMID 22291062)
- [Amiodarone affects cholesterol metabolic process] which results in increased abundance of Cholesterol, LDL, in Serum (PMID 22291062)
- [Amiodarone co-treated with polyene phosphatidylcholine] affects cholesterol metabolic process, in Plasma (PMID 27197836)
- [[Amiodarone co-treated with polyene phosphatidylcholine] affects cholesterol metabolic process] which results in increased abundance of Cholesterol, in Plasma (PMID 27197836)
- [[Amiodarone co-treated with polyene phosphatidylcholine] affects cholesterol metabolic process] which results in increased abundance of Cholesterol, HDL, in Plasma (PMID 27197836)
- [[Amiodarone co-treated with polyene phosphatidylcholine] affects cholesterol metabolic process] which results in increased abundance of Cholesterol, LDL, in Plasma (PMID 27197836)
- Amiodarone results in increased collagen fibril organization, in Lung (PMID 32909452, 34590760)
- [Losartan co-treated with Vitamin D] inhibits the reaction [Amiodarone results in increased collagen fibril organization], in Lung (PMID 34590760)
- Losartan inhibits the reaction [Amiodarone results in increased collagen fibril organization], in Lung (PMID 34590760)
- Vitamin D inhibits the reaction [Amiodarone results in increased collagen fibril organization], in Lung (PMID 34590760)
- Amiodarone affects detection of oxidative stress, in Liver (PMID 24486436)
- Amiodarone affects glucose 6-phosphate metabolic process, in Liver (PMID 32084307)
- [Amiodarone affects glucose 6-phosphate metabolic process] which results in increased abundance of Glucose-6-Phosphate, in Liver (PMID 32084307)
- Amiodarone affects glucose metabolic process, in Liver (PMID 32084307)
- Amiodarone affects glucose metabolic process, in Serum (PMID 32084307)
- [Amiodarone affects glucose metabolic process] which results in increased abundance of Glucose, in Liver (PMID 32084307)
- [Amiodarone affects glucose metabolic process] which results in increased abundance of Glucose, in Serum (PMID 32084307)
- Amiodarone affects glycerol metabolic process, in Liver (PMID 32084307)
- [Amiodarone affects glycerol metabolic process] which results in decreased abundance of Glycerol, in Liver (PMID 32084307)
- Amiodarone results in increased inclusion body assembly, in Pulmonary Alveoli, Macrophages (PMID 22291062)
- Amiodarone results in increased inclusion body assembly, in Bronchi, Epithelial Cells (PMID 22291062)
- Amiodarone results in increased inclusion body assembly, in Alveolar Epithelial Cells (PMID 22291062)
- Amiodarone results in increased inclusion body assembly, in Spleen, Macrophages (PMID 22291062)
- Amiodarone results in increased inflammatory response, in Hepatocytes (PMID 32305697)
- Amiodarone results in increased inflammatory response, in Kidney (PMID 32305697)
- CYP3A4 protein affects the reaction [Amiodarone results in increased inflammatory response], in Hepatocytes (PMID 32305697)
- CYP3A4 protein affects the reaction [Amiodarone results in increased inflammatory response], in Kidney (PMID 32305697)
- Amiodarone results in increased leukocyte migration involved in inflammatory response, in Lung (PMID 32909452, 34590760)
- [Vitamin D co-treated with Losartan] inhibits the reaction [Amiodarone results in increased leukocyte migration involved in inflammatory response], in Lung (PMID 34590760)
- Vitamin D inhibits the reaction [Amiodarone results in increased leukocyte migration involved in inflammatory response], in Lung (PMID 34590760)
- Amiodarone results in increased lipid catabolic process, in Lung (PMID 26781185)
- Olmesartan Medoxomil inhibits the reaction [Amiodarone results in increased lipid catabolic process], in Lung (PMID 26781185)
- Amiodarone results in increased lymphocyte migration, in Myocardium (PMID 32305697)
- Amiodarone results in increased lymphocyte migration, in Heart (PMID 32305697)
- CYP3A4 protein affects the reaction [Amiodarone results in increased lymphocyte migration], in Myocardium (PMID 32305697)
- CYP3A4 protein affects the reaction [Amiodarone results in increased lymphocyte migration], in Heart (PMID 32305697)
- Amiodarone results in increased macrophage activation, in Lung (PMID 12747577)
- Amiodarone results in increased macrophage migration, in Lung (PMID 34590760)
- [Losartan co-treated with Vitamin D] inhibits the reaction [Amiodarone results in increased macrophage migration], in Lung (PMID 34590760)
- Losartan inhibits the reaction [Amiodarone results in increased macrophage migration], in Lung (PMID 34590760)
- Vitamin D inhibits the reaction [Amiodarone results in increased macrophage migration], in Lung (PMID 34590760)
- Amiodarone results in decreased monoatomic ion transport, in Myocytes, Cardiac, Cells, Cultured (PMID 7532747)
- 11,12-epoxy-5,8,14-eicosatrienoic acid inhibits the reaction [Amiodarone results in increased negative regulation of mitochondrial ATP synthesis coupled electron transport], in Myocytes, Cardiac, Cell Line, Mitochondria (PMID 29385569)
- 14,15-epoxy-5,8,11-eicosatrienoic acid inhibits the reaction [Amiodarone results in increased negative regulation of mitochondrial ATP synthesis coupled electron transport], in Myocytes, Cardiac, Cell Line, Mitochondria (PMID 29385569)
- Amiodarone results in increased negative regulation of mitochondrial ATP synthesis coupled electron transport, in Myocytes, Cardiac, Cell Line, Mitochondria (PMID 29385569)
- 11,12-epoxy-5,8,14-eicosatrienoic acid inhibits the reaction [Amiodarone results in increased negative regulation of mitochondrial membrane potential], in Myocytes, Cardiac, Cell Line, Mitochondria (PMID 29385569)
- 14,15-epoxy-5,8,11-eicosatrienoic acid inhibits the reaction [Amiodarone results in increased negative regulation of mitochondrial membrane potential], in Myocytes, Cardiac, Cell Line, Mitochondria (PMID 29385569)
- 5-hydroxydecanoic acid inhibits the reaction [11,12-epoxy-5,8,14-eicosatrienoic acid inhibits the reaction [Amiodarone results in increased negative regulation of mitochondrial membrane potential]], in Myocytes, Cardiac, Cell Line, Mitochondria (PMID 29385569)
- 5-hydroxydecanoic acid inhibits the reaction [14,15-epoxy-5,8,11-eicosatrienoic acid inhibits the reaction [Amiodarone results in increased negative regulation of mitochondrial membrane potential]], in Myocytes, Cardiac, Cell Line, Mitochondria (PMID 29385569)
- Amiodarone results in increased negative regulation of mitochondrial membrane potential, in Myocytes, Cardiac, Cell Line, Mitochondria (PMID 29385569)
- Amiodarone affects oxidative phosphorylation, in Heart (PMID 3625789)
- Amiodarone results in increased phospholipid biosynthetic process, in Hepatocytes, Cell Line (PMID 28552552)
- Dithiothreitol inhibits the reaction [Amiodarone results in increased phospholipid biosynthetic process], in Hepatocytes, Cell Line (PMID 28552552)
- Amiodarone affects phospholipid metabolic process, in Liver (PMID 32084307)
- Amiodarone affects phospholipid metabolic process, in Serum (PMID 22291062)
- [Amiodarone affects phospholipid metabolic process] which results in increased abundance of Phospholipids, in Serum (PMID 22291062)
- Amiodarone results in increased positive regulation of cell death, in Embryo, Mammalian, Brain, Cells, Cultured (PMID 25659768)
- Amiodarone inhibits the reaction [4,4'-bisphenol F results in increased positive regulation of cell population proliferation], in Pituitary Gland, Cell Line, Tumor (PMID 29146198)
- Amiodarone inhibits the reaction [bisphenol A results in increased positive regulation of cell population proliferation], in Pituitary Gland, Cell Line, Tumor (PMID 29146198)
- Amiodarone inhibits the reaction [bisphenol S results in increased positive regulation of cell population proliferation], in Pituitary Gland, Cell Line, Tumor (PMID 29146198)
- Amiodarone results in decreased regulation of heart rate, in Heart (PMID 18328337)
- Amiodarone affects regulation of phospholipid biosynthetic process, in Hepatocytes (PMID 26763403)
- Amiodarone results in increased superoxide dismutase activity, in Lung (PMID 26781185)
- Olmesartan Medoxomil inhibits the reaction [Amiodarone results in increased superoxide dismutase activity], in Lung (PMID 26781185)
- Amiodarone affects thyroid hormone metabolic process, in Plasma (PMID 27197836)
- [Amiodarone affects thyroid hormone metabolic process] which results in decreased abundance of Thyroxine, in Plasma (PMID 27197836)
- [Amiodarone affects thyroid hormone metabolic process] which results in decreased abundance of Triiodothyronine, in Plasma (PMID 27197836)
- [Amiodarone co-treated with polyene phosphatidylcholine] affects thyroid hormone metabolic process, in Plasma (PMID 27197836)
- [[Amiodarone co-treated with polyene phosphatidylcholine] affects thyroid hormone metabolic process] which results in decreased abundance of Thyroxine, in Plasma (PMID 27197836)
- [[Amiodarone co-treated with polyene phosphatidylcholine] affects thyroid hormone metabolic process] which results in decreased abundance of Triiodothyronine, in Plasma (PMID 27197836)
- Amiodarone affects triglyceride metabolic process, in Plasma (PMID 27197836)
- [Amiodarone affects triglyceride metabolic process] which results in increased abundance of Triglycerides, in Plasma (PMID 27197836)
- Amiodarone results in increased vacuole organization, in Lymphocytes (PMID 22291062, 25580480)
